Organism: Haemophilus ducreyi (strain 35000HP / ATCC 700724)

Sub-pathway: AMP from ADP
Step 1 of 1: Adenylate kinase, gene adk (HD_0826), UniProt Q7VMY0, EC 2.7.4.3
  AMP + ATP = 2 ADP [RHEA:12973]
  Location: Cytoplasm
  Function: Catalyzes the reversible transfer of the terminal phosphate group between ATP and AMP. Plays an important role in cellular energy homeostasis and in adenine nucleotide metabolism.
  Evidence for the pathway: by sequence model

Sub-pathway: AMP from adenine
Step 1 of 1: Adenine phosphoribosyltransferase, gene apt (HD_1818), UniProt Q7VKQ4, EC 2.4.2.7
  AMP + diphosphate = 5-phospho-alpha-D-ribose 1-diphosphate + adenine [RHEA:16609]
  Location: Cytoplasm
  Evidence for the pathway: by sequence model

Pathway: AMP biosynthesis via salvage pathway (purine metabolism) in Haemophilus ducreyi (strain 35000HP / ATCC 700724).
